# Methionine aminopeptidase 2 (MAP2, YBL091C, UniProt P38174); also called MetAP 2, Peptidase M 2

Organism: Saccharomyces cerevisiae S288C
EC: 3.4.11.18
Location: Cytoplasm
General function: Involved in aminopeptidase activity
Specific function: Removes the amino-terminal methionine from nascent proteins

## Metabolites
L-Methionine; water

## Gene Ontology
Function: metallopeptidase activity; metalloexopeptidase activity; exopeptidase activity; aminopeptidase activity; catalytic activity; hydrolase activity; peptidase activity; peptidase activity, acting on L-amino acid peptides
Process: proteolysis; metabolic process; macromolecule metabolic process; cellular process; protein metabolic process

## References
PMID 8618900, PMID 7502586, PMID 7813418, PMID 14562095, PMID 14562106, PMID 17563356, PMID 18407956